Vim (MGI:MGI:98932)
GO-CAM causal activity model. Organism: Mus musculus.

Annotated activities:
- Vim has double-stranded RNA binding [sequence orthology: PMID 21266579]
- Vim acts causally upstream of or within negative regulation of neuron projection development [genetic interaction: PMID 11487638]
- Vim acts causally upstream of or within Bergmann glial cell differentiation (occurs in cerebellum; results in acquisition of features of Bergmann glial cell) [mutant phenotype: PMID 10816608]
- Vim acts causally upstream of or within intermediate filament organization (occurs in cerebral cortex; occurs in astrocyte) [genetic interaction: PMID 11487638]
- Vim acts causally upstream of or within astrocyte development (occurs in cerebral cortex; results in development of astrocyte) [genetic interaction: PMID 11487638]
- Vim acts causally upstream of or within cellular response to type II interferon [direct assay: PMID 19144319]
- Vim acts causally upstream of or within lens fiber cell development (occurs in lens fiber) [direct assay: PMID 15037121]
- Vim acts causally upstream of or within intermediate filament-based process [mutant phenotype: PMID 12177195]
- Vim has protein binding; input Npm1 [physical interaction: PMID 17015463]
- Vim has protein binding; input Lgsn [physical interaction: PMID 18178558]
- Vim has protein binding; input Ppl; occurs in lens fiber [physical interaction: PMID 19029034]
- Vim has structural constituent of cytoskeleton [mutant phenotype: PMID 12177195]
- Vim has structural constituent of eye lens; occurs in lens fiber [direct assay: PMID 15037121]
Other statements:
- Vim (located in cell leading edge (part of epidermal cell)) [direct assay: PMID 15958512]
- Vim (located in cell leading edge (part of epithelial cell)) [direct assay: PMID 15958512]
- Vim (located in cell projection (part of Bergmann glial cell)) [direct assay: PMID 10989258]
- Vim (located in cytoplasm) [direct assay: PMID 15965470]
- Vim (located in cytoskeleton) [sequence orthology: PMID 16769727]
- Vim (located in intermediate filament (part of astrocyte; part of spinal cord)) [direct assay: PMID 11487638]
- Vim (located in intermediate filament (part of lens fiber)) [direct assay: PMID 15037121]
- Vim (located in intermediate filament (part of stromal cell; part of testis)) [direct assay: PMID 17882221]
- Vim (located in intermediate filament) [direct assay: PMID 20103531]
- Vim (located in neuron projection (part of brain subventricular zone)) [direct assay: PMID 16052496]
- Vim (located in phagocytic vesicle) [direct assay: PMID 19144319]
- Vim (located in plasma membrane (part of secondary lens fiber)) [direct assay: PMID 18178558]
- Vim (located in type III intermediate filament) [author statement supported by traceable reference: PMID 12177195]